Biotin biosynthesis in Corynebacterium glutamicum (strain R)

Class: Cofactor biosynthesis

Sub-pathway: biotin from 7,8-diaminononanoate
Step 1 of 2: ATP-dependent dethiobiotin synthetase BioD, gene bioD (cgR_2509), UniProt A4QH04, EC 6.3.3.3
  (7R,8S)-7,8-diammoniononanoate + CO2 + ATP = (4R,5S)-dethiobiotin + ADP + phosphate + 3 H(+) [RHEA:15805]
  Cofactors: Mg(2+)
  Location: Cytoplasm
  Evidence for the pathway: by sequence model
Step 2 of 2: Biotin synthase, gene bioB (cgR_0092), UniProt A4QA10, EC 2.8.1.6
  (4R,5S)-dethiobiotin + (sulfur carrier)-SH + 2 reduced [2Fe-2S]-[ferredoxin] + 2 S-adenosyl-L-methionine = (sulfur carrier)-H + biotin + 2 5'-deoxyadenosine + 2 L-methionine + 2 oxidized [2Fe-2S]-[ferredoxin] [RHEA:22060]
  Cofactors: [4Fe-4S] cluster, [2Fe-2S] cluster
  Function: Catalyzes the conversion of dethiobiotin (DTB) to biotin by the insertion of a sulfur atom into dethiobiotin via a radical-based mechanism.
  Evidence for the pathway: by sequence model
